Possible Homo sapiens genes, matched automatically to the figure's text: NODAL, SMAD2, SMAD3, MMP2

Caption: Proposed role of Nodal in human placental development and mechanism of Nodal-regulated trophoblast invasion. A: In normal placenta, high expression of Nodal/ALK7 during the first trimester of pregnancy inhibits trophoblast proliferation and invasion and may also play a role in syncytialization. The subsequent decrease in Nodal/ALK7 levels will allow higher proliferation and invasion of trophoblast cells. The pathway may interact with other stimulatory and inhibitory signaling pathways to ensure normal placentation. In preeclamptic placenta, Nodal and ALK7 are overexpressed. The aberrant up-regulation of this pathway may result in limited trophoblast invasion and excessive apoptosis, thereby contributing to the development of preeclampsia. B: Nodal acts through the ALK7 and Smad2/3 pathway to induced TIMP-1 secretion, which, in turn, inhibits MMP-2/9 activity, leading to a decrease in cell invasion. Other pathways involved remain to be identified. ActRII, activin receptor II.
Paper: Nodal Signals through Activin Receptor-Like Kinase 7 to Inhibit Trophoblast Migration and Invasion. Lubna Nadeem, et al. Am J Pathol. 2011 Mar;178(3):1177-1189. PMC3069932, F9
Pathway figure: Proposed role of Nodal in human placental development and mechanism of Nodal-regulated trophoblast invasion
